Enzyme: NEK2 (NIMA related kinase 2)
Organism: Homo sapiens
Source: iPTMnet

Substrates (phosphorylation sites) (7):
- CEP250 (centrosomal protein 250): S2392 (SIGNOR); S2394 (SIGNOR); S2417 (UniProt); S2421 (UniProt); PMID 24695856, 21076410
- KIF24 (kinesin family member 24): S622 (UniProt); T621 (UniProt); PMID 26290419
- LRRC45 (leucine rich repeat containing 45): S661 (UniProt); PMID 24035387
- NDC80 (NDC80 kinetochore complex component): S165 (HPRD); S165 (neXtProt); S165 (SIGNOR); S165 (UniProt); PMID 12386167
- NEK2 (NIMA related kinase 2): S171 (neXtProt); S241 (neXtProt); S356 (neXtProt); S397 (neXtProt); S402 (neXtProt); S428 (neXtProt); T170 (neXtProt); T175 (neXtProt); T179 (neXtProt); S171 (SIGNOR); S241 (SIGNOR); T170 (SIGNOR); T175 (SIGNOR); T179 (SIGNOR); S171 (UniProt); S241 (UniProt); T170 (UniProt); T175 (UniProt); T179 (UniProt); PMID 17197699
- PPP1CC (protein phosphatase 1 catalytic subunit gamma): T307 (neXtProt); T318 (neXtProt); T307 (SIGNOR); T318 (SIGNOR); PMID 10880350
- SGO1 (shugoshin 1): S14 (neXtProt); S507 (neXtProt); S14 (SIGNOR); S507 (SIGNOR); S14 (UniProt); S507 (UniProt); PMID 17621308
